MNXR206466: reaction in the MetaNetX namespace

Reaction: pitavastatin-M13 + NADP(+) + H2O2 = pitavastatin + 2 O2 + NADPH
Not balanced or not checked.
Compounds:
- pitavastatin-M13 (MNXM1583022; vmhM:ptvstm13), C50H46CaF2N2O10, charge 0, SMILES O=C(O)CC(O)CC(O)C=CC1=C(C2CC2)N=C2C(O)=CC=CC2=C1C1=CC=C(F)C=C1.O=C([O-])CC(O)CC(O)C=CC1=C(C2CC2)N=C2C([O-])=CC=CC2=C1C1=CC=C(F)C=C1.[Ca+2]
- NADP(+) (MNXM5; chebi:58349), C21H25N7O17P3, charge -3, SMILES NC(=O)C1=CC=C[N+]([C@@H]2O[C@H](COP(=O)([O-])OP(=O)([O-])OC[C@H]3O[C@@H](N4C=NC5=C4N=CN=C5N)[C@H](OP(=O)([O-])[O-])[C@@H]3O)[C@@H](O)[C@H]2O)=C1
- H2O2 (MNXM732620; chebi:16240), H2O2, charge 0, SMILES [H]OO[H]
- pitavastatin (MNXM160293; chebi:32020), C25H24FNO4, charge 0, SMILES O=C(O)C[C@H](O)C[C@H](O)/C=C/C1=C(C2=CC=C(F)C=C2)C2=CC=CC=C2N=C1C1CC1
- O2 (MNXM735438; chebi:15379), O2, charge 0, SMILES O=O
- NADPH (MNXM738702; chebi:57783), C21H26N7O17P3, charge -4, SMILES NC(=O)C1=CN([C@@H]2O[C@H](COP(=O)([O-])OP(=O)([O-])OC[C@H]3O[C@@H](N4C=NC5=C4N=CN=C5N)[C@H](OP(=O)([O-])[O-])[C@@H]3O)[C@@H](O)[C@H]2O)C=CC1

The same reaction in each source database:
- VMH PTVSTM13hr: 2 O2 + h + Nicotinamide adenine dinucleotide phosphate - reduced + pitavastatin => Nicotinamide adenine dinucleotide phosphate + Hydrogen peroxide + pitavastatin-M13
